MNXR117142: mono-rhamnolipid synthase

Reaction: dTDP-beta-L-rhamnose + a 3-(3-hydroxyalkanoyloxy)alkanoate = dTDP + H(+) + a mono-rhamnolipid
Mass and charge balanced.
Compounds:
- dTDP-beta-L-rhamnose (MNXM1106112; chebi:57510), C16H24N2O15P2, charge -2, SMILES CC1=CN([C@H]2C[C@H](O)[C@@H](COP(=O)([O-])OP(=O)([O-])O[C@H]3O[C@@H](C)[C@H](O)[C@@H](O)[C@H]3O)O2)C(=O)NC1=O
- a 3-(3-hydroxyalkanoyloxy)alkanoate (MNXM741824; metacycM:3-3-HAAs), C8H11O5*2, charge -1, SMILES [*]C[C@@H](O)CC(=O)O[C@H](C[*])CC(=O)[O-]
- dTDP (MNXM152; chebi:58369), C10H13N2O11P2, charge -3, SMILES CC1=CN([C@H]2C[C@H](O)[C@@H](COP(=O)([O-])OP(=O)([O-])[O-])O2)C(=O)NC1=O
- H(+) (MNXM1; mnx:PROTON), H, charge 1, SMILES [H+]
- a mono-rhamnolipid (MNXM738625; metacycM:Mono-Rhamnolipids), C14H21O9*2, charge -1, SMILES [*]C[C@H](CC(=O)[O-])OC(=O)C[C@@H](C[*])O[C@@H]1O[C@@H](C)[C@H](O)[C@@H](O)[C@H]1O

The same reaction in each source database:
- MetaCyc RXN-11763 (mono-rhamnolipid synthase): dTDP-beta-L-rhamnose + a 3-(3-hydroxyalkanoyloxy)alkanoate => a mono-rhamnolipid + dTDP + H+
